Organisms with evidence: Heliomicrobium modesticaldum Ice1, Haemophilus influenzae Rd KW20
Source: MetaCyc
The source copy stores no step order; order and directions below are inferred from shared metabolites.

Steps:
1. ATP + D-erythronate => ADP + 4-phospho-D-erythronate + H+ (EC 2.7.1.220)
   enzyme: D-erythronate 4-kinase [Heliomicrobium modesticaldum Ice1], encoded by denK (Helmi_25770)
2. 4-phospho-D-erythronate + NAD+ => 3-dehydro-4-phospho-D-erythronate + NADH + H+
   enzyme: 4-phospho-D-erythronate 3-dehydrogenase [Heliomicrobium modesticaldum Ice1], encoded by pdxA2 (Helmi_25760)
3. 3-dehydro-4-phospho-D-erythronate + H+ => glycerone phosphate + CO2 (EC 4.1.1.104)
   enzyme: 3-dehydro-4-phospho-D-erythronate decarboxylase [Haemophilus influenzae], encoded by otnC (HI_1012)

Genes (3): denK, pdxA2, otnC

This is the pathway D-erythronate degradation I

Identifier: PWY-7872
Pathway class: Carboxylic Acid Degradation
Expected taxonomic range: Bacteria
